EC 2.8.3.9, butyrate---acetoacetate CoA-transferase (SABIO-RK enzyme)
Other names: butanoyl-CoA:acetoacetate CoA-transferase; butyryl coenzyme A-acetoacetate coenzyme A-transferase; butyryl-CoA-acetoacetate CoA-transferase
Class: Transferases > Transferring sulfur-containing groups > CoA-transferases

Reactions measured:
- Acetate + Acetoacetyl-CoA <-> Acetyl-CoA + Acetoacetate
- Butanoyl-CoA + Acetoacetate <-> Butanoate + Acetoacetyl-CoA
- Acetoacetyl-CoA + Vinylacetate <-> Acetoacetate + Vinylacetyl-CoA
- Propanoate + Acetoacetyl-CoA <-> Propanoyl-CoA + Acetoacetate
- Acetoacetyl-CoA + 3-Mercaptopropionate <-> Acetoacetate + 3-Mercaptopropionyl-CoA
- Acetoacetyl-CoA + 2-Butenoate <-> Acetoacetate + Crotonoyl-CoA
- Acetoacetyl-CoA + Pentanoate <-> Acetoacetate + Pentanoyl-CoA
- Acetoacetyl-CoA + Isobutanoate <-> Acetoacetate + 2-Methylpropanoyl-CoA
- Acetoacetyl-CoA + 3-Methylvinylacetate <-> Acetoacetate + 3-Methyl-vinylacetyl-CoA
- Acetoacetyl-CoA + 3-Hydroxybutyrate <-> Acetoacetate + 3-Hydroxybutanoyl-CoA
- Acetoacetyl-CoA + 2-Hydroxyvalerate <-> Acetoacetate + 2-Hydroxypentanoyl-CoA
- Acetoacetyl-CoA + Isovaleric acid <-> Acetoacetate + 3-Methylbutanoyl-CoA
- Acetoacetyl-CoA + Acrylate <-> Acetoacetate + Acryloyl-CoA
- Acetoacetyl-CoA + Chloroacetic acid <-> Acetoacetate + Chloroacetyl-CoA
- Acetoacetyl-CoA + 4-Hydroxybutanoate <-> Acetoacetate + 4-Hydroxybutyryl-CoA
- Acetoacetyl-CoA + 3-Hydroxypropanoate <-> Acetoacetate + 3-Hydroxypropanoyl-CoA
- Acetoacetyl-CoA + 2-Hydroxybutyrate <-> Acetoacetate + 2-Hydroxybutyryl-CoA
- Butanoyl-CoA + 2-Butenoate <-> Butanoate + Crotonoyl-CoA